Relations of Homo sapiens ZNF501 in Comparative Toxicogenomics Database, through Pathway Commons
This database curates links between chemicals and genes. Its gene-to-gene pairs are inferred by rule, often only because both genes are linked to the same chemical, so the cited papers may not show a direct effect.

ZNF501 has its expression controlled by NOG [PMID 27188386].
ZNF501 is affected by 2-palmitoylglycerol [PMID 37199045]; 4,4'-sulfonyldiphenol [PMID 27685785]; CGP 52608 [PMID 28238834]; avobenzone [PMID 31016361]; benzo[a]pyrene [PMID 27901495]; bisphenol A [PMID 36232920]; clothianidin [PMID 31626844]; dorsomorphin [PMID 27188386]; methylmercury chloride [PMID 28001369]; perfluorooctane-1-sulfonic acid [PMID 27153767]; phenylmercury acetate [PMID 26272509, 27188386]; trichostatin A [PMID 24935251]; valproic acid [PMID 26272509, 27188386, 28001369].
ZNF501 is in a complex with RORA.